MNXR121439: reaction in the MetaNetX namespace

Reaction: 2-O-D-alanyl-1-O-phosphatidylglycerol + a non-D-alanylated teichoic acid precursor = phosphatidylglycerol 12:0 + teichoic acid
Not balanced or not checked.
Compounds:
- 2-O-D-alanyl-1-O-phosphatidylglycerol (MNXM162737; metacycM:1-Phosphatidyl-2-O-D-Ala-Glycerol), C11H18NO11P*2, charge 0, SMILES [*]C(=O)OC[C@H](COP(=O)([O-])OC[C@H](CO)OC(=O)[C@@H](C)[NH3+])OC([*])=O
- a non-D-alanylated teichoic acid precursor (MNXM166805; metacycM:Non-D-Ala-Teichoic-Acid)
- phosphatidylglycerol 12:0 (MNXM730279; chebi:73879), C8H13O10P*2, charge 0, SMILES [*]C(=O)OC[C@H](COP(=O)(O)OC[C@@H](O)CO)OC([*])=O
- teichoic acid (MNXM83488; chebi:30049)
EC numbers: 2.3.1.M32

The same reaction in each source database:
- MetaCyc RXN-18143: 2-O-D-alanyl-1-O-phosphatidylglycerol + a non-D-alanylated teichoic acid precursor => a phosphatidylglycerol + a teichoic acid
